MNXR193314: enoyl-[acyl-carrier-protein] reductase (NADH)

Reaction: NADH (MNXM10) + a (2E)-13-methyltetradec-2-enoyl-[acp] (MNXM1133791) + H(+) (MNXM1) = a 13-methyltetradecanoyl-[acp] (MNXM1133792) + NAD(+) (MNXM8)
Mass and charge balanced.
Compounds:
- NADH (MNXM10; chebi:57945), C21H27N7O14P2, charge -2, SMILES NC(=O)C1=CN([C@@H]2O[C@H](COP(=O)([O-])OP(=O)([O-])OC[C@H]3O[C@@H](N4C=NC5=C4N=CN=C5N)[C@H](O)[C@@H]3O)[C@@H](O)[C@H]2O)C=CC1
- a (2E)-13-methyltetradec-2-enoyl-[acp] (MNXM1133791; metacycM:13-Methyltetradec-2-enoyl-ACPs), C29H51N3O9PS*2, charge -1, SMILES [*]N[C@@H](COP(=O)([O-])OCC(C)(C)[C@@H](O)C(=O)NCCC(=O)NCCSC(=O)/C=C/CCCCCCCCCC(C)C)C([*])=O
- H(+) (MNXM1; mnx:PROTON), H, charge 1, SMILES [H+]
- a 13-methyltetradecanoyl-[acp] (MNXM1133792; metacycM:13-methyltetradecanoyl-ACPs), C29H53N3O9PS*2, charge -1, SMILES [*]N[C@@H](COP(=O)([O-])OCC(C)(C)[C@@H](O)C(=O)NCCC(=O)NCCSC(=O)CCCCCCCCCCCC(C)C)C([*])=O
- NAD(+) (MNXM8; chebi:57540), C21H26N7O14P2, charge -1, SMILES NC(=O)C1=CC=C[N+]([C@@H]2O[C@H](COP(=O)([O-])OP(=O)([O-])OC[C@H]3O[C@@H](N4C=NC5=C4N=CN=C5N)[C@H](O)[C@@H]3O)[C@@H](O)[C@H]2O)=C1
EC numbers: 1.3.1.9 (enoyl-[acyl-carrier-protein] reductase (NADH))

The same reaction in each source database:
- MetaCyc RXN-21667: a 13-methyltetradecanoyl-[acp] + NAD+ <= a (2E)-13-methyltetradec-2-enoyl-[acp] + NADH + H+
